EC 3.4.11.24, aminopeptidase S (SABIO-RK enzyme)
Other names: Mername-AA022 peptidase; SGAP; aminopeptidase (Streptomyces griseus); Streptomyces griseus aminopeptidase; S. griseus AP; double-zinc aminopeptidase
Class: Hydrolases > Acting on peptide bonds (peptide hydrolases) > Aminopeptidases

Reactions measured:
- H2O + L-Leucinyl-p-nitroanilide <-> L-Leucine + 4-Nitroaniline
- H2O + L-Alanyl-p-nitroanilide <-> L-Alanine + 4-Nitroaniline
- H2O + L-Valine-p-nitroanilide <-> L-Valine + 4-Nitroaniline